Nutraceuticals and mitochondrial oxidative stress: bridging the gap in the management of bronchial asthma
Nutraceuticals and mitochondrial oxidative stress: bridging the gap in the management of bronchial asthma. Venkata Sita Rama Raju Allam, et al. Environ Sci Pollut Res Int. 2022;29(42):62733-62754. PMC9477936, F1

Intracellular and extracellular ROS generating systems. The macrophages and eosinophils generate free O2−. These O2− are converted into water when they interact with superoxide dismutase (SOD) (dismutation). When ferric ions act on O2−, they get reduced to iron (Haber-Weiss chemistry), and they release free OH, which is the most reactive and harmful substances of ROS. H2O2 is also formed by the interaction with iron ion (Fenton chemistry)(Polosa ). Another pathway of producing OH is through the oxidation of hypochlorous acid (HOCl). HOCl is produced by neutrophils. They contain a high concentration of myeloperoxidase (MPO). MPO chlorinates H2O2 (created by O2 dismutation) to produce HOCl. HOCl is also a powerful oxidant that can cause several harms. Eosinophil epoxidase (EPO) is a protein found in both eosinophils and neutrophils. EPO brominates H2O2 to form HOBr, which is also a reactive species, in the same way that MPO does. The H2O2, which is less reactive, is converted to water by catalase or by glutathione peroxidase (Fig. 1). Through the electron donation to the biological system, ROS (OH, HOCl, HOBr) are highly unstable and interact with a wide range of molecules, leading to lipid peroxidation dysfunction (LPO) and increased co-inflammatory signaling. All of these cause modifications in cellular functions of the inflamed lung

Automatic matches of the figure's words to Homo sapiens gene names (unchecked): SOD3, DECR1, PRX, PRDX6, TXN, VAC14, SOD2, CAT, CRAT, GLYAT, GLRX, GPX1, GPX2, GPX3, GPX4, GPX5, GPX6, GPX7, GPX8
